Heterotrimeric GPCR signaling pathway (through Adenosine G alpha s) ( GPCR Adenosine A2A receptor signaling pathway )

Organism: Homo sapiens
Source: INOH (Pathway Commons 12) IEV_0000691; GO: adenylate cyclase-activating G protein-coupled receptor signaling pathway (GO:0007189)

PMID: 12834807

Contains the pathways:
- G alpha s GDP-GTP exchange signaling ( GPCR Adenosine A2A receptor signaling pathway ) (followed by: )
- PKA activation signaling ( GPCR signaling (G alpha s, PKA and ERK) ) (followed by: )
- ERK cascade ( GPCR Adenosine A2A receptor signaling pathway )
- B-Raf activation signaling ( GPCR Adenosine A2A receptor signaling pathway )

Steps, following the curated links (steps without a link are placed after those that make their inputs):

Reaction 1: Dissociation
Equation: Adenosine A2A receptor:G proteins {form 1} [plasma membrane] -> G alpha s_GTP [plasma membrane] + G beta:G gamma [plasma membrane] + Adenosine A2A receptor [integral component of plasma membrane]
Where:
  Adenosine A2A receptor:G proteins {form 1} = complex of Adenosine A2A receptor, G alpha s_GTP:(G beta:G gamma)
  Adenosine A2A receptor: any of ADORA2A
  G alpha s_GTP:(G beta:G gamma) = complex of G beta:G gamma, G alpha s_GTP
  G beta:G gamma = complex of G beta, G gamma
  G beta: any of GNB5, GNB3
  G gamma: any of GNGT2
  G alpha s_GTP = complex of GTP, G alpha s
  G alpha s: any of GNAS
PMID: 12834807

Reaction 2: Binding
Equation: Adenosine (IMR_0100126) [extracellular] + Adenosine A2A receptor [integral component of plasma membrane] -> Adenosine:Adenosine A2A receptor [plasma membrane]
Where:
  Adenosine:Adenosine A2A receptor = complex of Adenosine A2A receptor, Adenosine (IMR_0100126)
PMID: 12834807

Reaction 3: Binding
Equation: G beta:G gamma + G alpha s_GDP -> G alpha s_GDP:(G beta:G gamma)
Takes place in: plasma membrane
Where:
  G alpha s_GDP = complex of GDP, G alpha s
  G alpha s_GDP:(G beta:G gamma) = complex of G alpha s_GDP, G beta:G gamma
PMID: 14734786

Reaction 4: Phosphorylation
Equation: CREB -> CREB_p {phosphorylated at 133}
Takes place in: extrinsic component of cytoplasmic side of plasma membrane
Enzyme or catalyst: PKA catalytic subunit
Where:
  CREB: any of CREB1
  CREB_p: any of CREB1
  PKA catalytic subunit: family of Homo sapiens PRKACA, PRKACG, PRKACB; Drosophila melanogaster Pka-C1
PMID: 15521361

Participating genes (sub-pathways included) (37): ADCY1, ADCY10, ADCY2, ADCY3, ADCY4, ADCY5, ADCY6, ADCY7, ADCY8, ADCY9, ADORA2A, BRAF, CBL, CBLB, CBLC, CREB1, CRKL, GNAS, GNB3, GNB5, GNGT2, IMR_0100126, MAP2K1, MAP2K2, MAPK1, MAPK3, PRKACA, PRKACB, PRKACG, PRKAR1A, PRKAR1B, PRKAR2A, PRKAR2B, RAP1A, RAP1B, RAPGEF1, SRC
Drosophila melanogaster genes: Dsor1, Pka-C1, rl
Caenorhabditis elegans genes: mek-2, mpk-1